Organism: Homo sapiens
EC: 3.1.-.-, 5.6.2.4
Location: Nucleus; Nucleus; nucleolus
General function: Involved in nucleic acid binding
Specific function: Multifunctional enzyme that has both magnesium and ATP-dependent DNA-helicase activity and 3'->5' exonuclease activity towards double-stranded DNA with a 5'-overhang. Has no nuclease activity towards single-stranded DNA or blunt-ended double-stranded DNA. Binds preferentially to DNA substrates containing alternate secondary structures, such as replication forks and Holliday junctions. May play an important role in the dissociation of joint DNA molecules that can arise as products of homologous recombination, at stalled replication forks or during DNA repair. Alleviates stalling of DNA polymerases at the site of DNA lesions. Important for genomic integrity. Plays a role in the formation of DNA replication focal centers; stably associates with foci elements generating binding sites for RP-A (By similarity).
Domains: Helicase_C; (PF00271), DEAD; (PF00270), HRDC (PF00570), RQC (PF09382), 3_5_exonuc (PF01612)

Associated metabolites:
Magnesium; Adenosine triphosphate; Water; ADP; Phosphate

Gene Ontology:
Biological process: response to oxidative stress; regulation of apoptotic process; cellular response to starvation; base-excision repair; DNA recombination; replication fork processing; telomere maintenance; multicellular organismal aging; DNA synthesis involved in DNA repair; cell aging; regulation of growth rate; response to UV-C; nucleolus to nucleoplasm transport; positive regulation of hydrolase activity; replicative cell aging
Cellular component: nucleolus; nucleoplasm; centrosome
Component: cell part; intracellular
Function: hydrolase activity, acting on ester bonds; binding; catalytic activity; hydrolase activity; nucleoside binding; purine nucleoside binding; adenyl nucleotide binding; adenyl ribonucleotide binding; atp binding; nucleic acid binding; hydrolase activity, acting on acid anhydrides; hydrolase activity, acting on acid anhydrides, in phosphorus-containing anhydrides; pyrophosphatase activity; nucleoside-triphosphatase activity; nuclease activity; exonuclease activity; 3'-5' exonuclease activity; atpase activity; atpase activity, coupled; helicase activity; atp-dependent helicase activity; dna helicase activity; atp-dependent dna helicase activity; atp-dependent 3'-5' dna helicase activity
Molecular function: magnesium ion binding; ATP binding; protein homodimerization activity; protein complex binding; manganese ion binding; ATP-dependent 3'-5' DNA helicase activity; ATP-dependent DNA helicase activity; bubble DNA binding; four-way junction helicase activity; G-quadruplex DNA binding; 3'-5' exonuclease activity; 3'-5' DNA helicase activity; Y-form DNA binding
Process: metabolic process; nitrogen compound metabolic process; cellular nitrogen compound metabolic process; nucleobase, nucleoside, nucleotide and nucleic acid metabolic process; macromolecule metabolic process; cellular macromolecule metabolic process; dna metabolic process; dna replication; dna recombination; dna repair

References:
PMID 18669648, PMID 19690332, PMID 19413330, PMID 17525332, PMID 16959974, PMID 18987736, PMID 11889123, PMID 8602509, PMID 16723399, PMID 9618508, PMID 10049920, PMID 11863428, PMID 12704184, PMID 17563354, PMID 18596042, PMID 19652551, PMID 19283071, PMID 16339893, PMID 16622405, PMID 10220139, PMID 17148451, PMID 20159463, PMID 9021029, PMID 9450180, PMID 10206685, PMID 10069711, PMID 11161804, PMID 16673358

Protein: Werner syndrome ATP-dependent helicase (gene WRN, UniProt Q14191, HMDBP08834, locus 8p12); also called DNA helicase, RecQ-like type 3, Exonuclease WRN, RecQ protein-like 2, RecQ3